PRDM16 (PR domain containing 16)
Signalling relations curated in SPIKE. Organism: Homo sapiens.

Interacts with: PPARG [PMID 18719582]